Curated chemical-gene interactions, Comparative Toxicogenomics Database
Organism: Rattus norvegicus

The compound results in increased activity of protein:
- Chrna7 (PMID 19910175)
- Hrh2 (PMID 22995146)
- Trpv1 (PMID 21453681)

The compound results in decreased phosphorylation of protein:
- Mapk1, Mapk3, Plcg1 (PMID 17654254)

The compound results in increased expression of mRNA:
- Scn10a, Scn11a (PMID 23264124)

The compound results in increased expression of protein:
- Scn10a, Scn11a (PMID 23264124)

The compound binds to protein:
- Calm1 (PMID 17098364)

The compound results in decreased activity of protein:
- Nos1 (PMID 17098364)

The compound results in decreased secretion of protein:
- Tnf (PMID 21969711)

Interactions in context:
- the compound inhibits the reaction [[IL6 protein co-treated with IL6R protein] results in increased expression of APAF1 protein] (PMID 21354845)
- the compound inhibits the reaction [[IL6 protein co-treated with IL6R protein] results in increased expression of BCL2 mRNA] (PMID 21354845)
- the compound inhibits the reaction [[IL6 protein co-treated with IL6R protein] results in increased expression of BCL2 protein] (PMID 21354845)
- the compound promotes the reaction [[IL6 protein co-treated with IL6R protein] results in increased expression of and results in increased activity of CASP3 protein] (PMID 21354845)
- the compound promotes the reaction [[IL6 protein co-treated with IL6R protein] results in increased expression of CASP3 mRNA] (PMID 21354845)
- the compound promotes the reaction [[IL6 protein co-treated with IL6R protein] results in increased expression of CASP9 mRNA] (PMID 21354845)
- the compound promotes the reaction [[IL6 protein co-treated with IL6R protein] results in increased expression of CASP9 protein] (PMID 21354845)
- Bungarotoxins inhibits the reaction [the compound results in increased activity of CHRNA7 protein] (PMID 19910175)
- methyllycaconitine inhibits the reaction [the compound results in increased activity of CHRNA7 protein] (PMID 19910175)
- the compound promotes the reaction [sodium arsenite results in increased expression of CRYAB mRNA] (PMID 8591993)
- the compound promotes the reaction [sodium arsenite results in increased expression of CRYAB protein] (PMID 8591993)
- HRH2 protein results in increased susceptibility to the compound (PMID 22995146)
- Ranitidine inhibits the reaction [the compound results in increased activity of HRH2 protein] (PMID 22995146)
- the compound inhibits the reaction [TNF protein results in increased expression of IL1B protein] (PMID 21969711)
- the compound inhibits the reaction [[IL6 protein co-treated with IL6R protein] results in increased expression of IL6STP1 mRNA] (PMID 21354845)
- the compound inhibits the reaction [[IL6 protein co-treated with IL6R protein] results in increased expression of STAT3 mRNA] (PMID 21354845)
- the compound inhibits the reaction [[IL6 protein co-treated with IL6R protein] results in increased localization of and results in increased activity of RELA protein] (PMID 21354845)
- the compound inhibits the reaction [[IL6 protein co-treated with IL6R protein] results in increased phosphorylation of and results in increased activity of STAT3 protein] (PMID 21354845)
- the compound inhibits the reaction [TNF protein results in increased expression of IL6 protein] (PMID 21969711)
- the compound results in decreased phosphorylation of and results in decreased activity of PDGFRB protein (PMID 17654254)
- [the compound results in increased expression of SCN10A protein] which results in increased transport of Sodium (PMID 23264124)
- [the compound results in increased expression of SCN11A protein] which results in increased transport of Sodium (PMID 23264124)
- SCN11A protein results in increased susceptibility to the compound (PMID 23264124)
- TBXA2R protein results in increased susceptibility to the compound (PMID 16524625)
- capsazepine inhibits the reaction [[the compound results in increased activity of TRPV1 protein] which results in increased transport of Calcium] (PMID 21453681)
- capsazepine inhibits the reaction [TRPV1 protein results in increased susceptibility to the compound] (PMID 16446039)
- Indomethacin inhibits the reaction [[the compound results in increased activity of TRPV1 protein] which results in increased transport of Calcium] (PMID 21453681)
- Masoprocol inhibits the reaction [[the compound results in increased activity of TRPV1 protein] which results in increased transport of Calcium] (PMID 21453681)
- [the compound results in increased activity of TRPV1 protein] which results in increased transport of Calcium (PMID 21453681)
- N-(2-(4-bromocinnamylamino)ethyl)-5-isoquinolinesulfonamide inhibits the reaction [[the compound results in increased activity of TRPV1 protein] which results in increased transport of Calcium] (PMID 21453681)
- TRPV1 protein results in increased susceptibility to the compound (PMID 16446039)

Effects on cell and tissue processes:
- the compound results in increased cell death, in Hippocampus, Neurons (PMID 7953637)

Compound: Melitten (MeSH D008555)
